Caption: Graphical representation of the HMF (A) and furfural (B) metabolic pathway in C. basilensis HMF14. B has been adapted from Koenig and Andreesen (). Colored hexamers and triangles indicate enzymes with the following activities: orange hexagon, furfural/HMF oxidoreductase; red and green triangles, 2,5-furan-dicarboxylic acid decarboxylase; blue triangle, 2-furoyl-CoA synthetase; yellow triangle, furoyl-CoA dehydrogenase; purple triangle, 2-oxoglutaryl-CoA hydrolase. Colors correspond to the genes depicted in A. ▪; indicates a lactone hydrolysis that may occur spontaneously, or may be catalyzed by a generic lactone hydrolase. Double-pointed arrows indicate keto-enol tautomerizations. Reactions marked with (*) can be catalyzed either by HmfH or by (probably nonspecific) dehydrogenases. ACC; acceptor, which is oxidized(0000ox) or reduced(0000red).
Paper: Identification and characterization of the furfural and 5-(hydroxymethyl)furfural degradation pathways of Cupriavidus basilensis HMF14. Frank Koopman, et al. Proc Natl Acad Sci U S A. 2010 Mar 16;107(11):4919-4924. PMC2841868, F2
Pathway figure: Graphical representation of the HMF (A) and furfural (B) metabolic pathway in C
